# SWI4 regulon (part 2 of 2)

Organism: Saccharomyces cerevisiae S288c
Source: YEASTRACT+
Targets: 2176 genes: 524 with DNA binding evidence, 1918 with expression evidence, 266 with both
Sign: positive means that the factor raises the gene's expression

PIC2, RGI1, SPI1, YER158C, YER188W, YER189W, YRF1-2, YFL068W, YFL064C, COS4, SNZ3, IGD1, ROG3, IRC7, PRM8, STF2, UGA1, CLD1, FHN1, TPO2, YGR139W, BTN2, ECL1, GPC1, RTA1,
SOL4, RIE1, COS6, YHL049C, COS8, GRE3, YHR218W, YHR219W, PRM5, NRE1, YIR042C, YIR043C, YIR044C, YJL225C, ELO1, CPS1, HSP150, ROQ1, NCA3, BNA1, THI11, SRY1, PIR3, YKL162C-A, GFA1,
APE1, SFK1, GPX1, UTH1, KTR2, PTR2, YLL067C, YLL066C, HSP104, AFB1, YLR041W, EMA19, OSW2, XYL2, TML25, YPS1, YPS3, PUT1, GID11, TFS1, NCW2, YLR252W, GSY2, DCS1, YLR297W,
ECM38, YLR326W, TMA10, ATG33, YLR366W, PUN1, YLR462W, YLR463C, YLR464W, YLR465C, YRF1-4, YRF1-5, YML133C, COS3, ZDS2, TSL1, DAK1, YMR007W, PLB1, ADI1, SPO20, FMS1, MSS1, RCH1, ARA2,
ARG7, YMR084W, YMR103C, YPK2, PGM2, GAT2, NDE1, ALD2, YMR181C, SPG5, MTF1, GAD1, HOR7, YMR315W, YMR317W, COS1, SNZ2, THI12, GOR1, NNR1, CHS1, YGP1, YNL115C, CIT1, ARE2,
YNR066C, HXT17, YOL160W, HXT11, ARG1, LDS2, OPI10, IRC10, PLB3, YOR019W, PEP12, TMC1, YOR062C, CYT1, MSA1, ODC2, TPO4, RDL1, YOR292C, YOR338W, YOR385W, YOR389W, YRF1-7, PEP4, ODC1,
CAR1, YPL088W, YDC1, SKS1, HST2, CIP1, GDH3, CLN3, UIP3, KTD1, MST28, YBL113C, YBL111C, PRX1, GPI18, RCR1, UGA2, YBR012C, YRO2, MRX18, TIP1, ALG14, PRY1, NET1, UBX6,
YEL076C, HXT12

Microarray analysis - WT vs TF Deletion (indirect evidence; Reimand 2010, PMID 20385592). Strain BY4741; S288C; R1158. Condition: Standard YPD conditions Dataset ewxtracted from The Longhorn Array Database (LAD). Transcription factor gene deletion. Genes positively regulated (269):
MAK5, RPS9B, YBR220C, ERT1, YPT10, TSC10, PHO89, CHA1, APA1, RRP7, FUS1, YCR050C, HCM1, OST4, SSB1, YDL228C, HO, TRM8, RPL35A, PCL2, RPL13A, SYO1, DAS2, PDC2, TRM1,
YDR133C, CCW22, ACL4, HMO1, HTB1, HTA1, RRP45, PHM6, RSC3, GIC2, FCF1, SVF1, SBE2, EDC3, MNN1, GCD11, SMB1, ARB1, VHR2, SWI4, SCS2, DSE1, FTR1, TMT1, RPL22B,
VTC2, CDC14, PTR3, ZRT1, HXK2, PEX14, PRP43, TAF6, MLC1, RPL28, YGK1, RPL7A, AFT1, SDS23, EFM5, THG1, TIM21, YGR079W, RPL11B, CLB1, COG2, SER2, ZPR1, YHB1, ZUO1,
RPL8A, RPS20, YLF2, MRP4, THR1, GGA2, YCK1, SPL2, DSE2, CRP1, DBP8, RPN10, SCH9, YHR214W, YHR214W-A, SIM1, MMF1, BAR1, DSN1, PHO90, CIS3, LIA1, YJR071W, NNF1, URA1,
DBR1, YKL111C, AAT1, CWP2, CWP1, NUP100, PHD1, IXR1, URA6, MRT4, OSH6, YKR012C, PRY2, TRM2, RPL8B, YLL037W, PSR1, NOC3, RSC58, REX2, RPL22A, EMP70, ALT1, GIS3, YLR101C,
ZRT2, SLS1, EMG1, NOP56, MAP1, NNT1, EXG1, SFH1, NMA1, DIC1, YLR349W, ILV5, ADE13, CSR1, DUS4, URA4, RPS1A, SST2, PDP3, DAT1, SUR7, YOX1, CDC5, PLB2, ERG5,
ARP9, MSN2, CCS1, AEP1, MOT3, ABF2, UTP15, MUB1, ADE17, RRB1, FDO1, TIF34, YMR173W-A, SSO2, CLN1, SKY1, FAA4, RSN1, FCP1, UPA2, STB1, MCK1, TOS6, PCL1, DSL1,
FOL1, GIS2, RPA49, KEX2, SSU72, RAP1, WHI3, IPI3, TDA7, SPC98, YNL120C, DMA2, MIC27, RPS7B, TCB2, MKS1, IMP4, FKH2, RPL9B, SUN4, GCD10, HHT2, HHF2, PUB1, NRM1,
CPR8, DBP6, AGA1, POP2, FRE4, NOP8, RIB4, CDC33, MDH2, PAP2, WRS1, BRX1, SPE2, YOL036W, CSI2, RRP6, TIR4, HIR2, WHI2, SRL1, YOR248W, GCD1, YTM1, YOR309C, FRT1,
MSC6, GDS1, VTS1, PRT1, MRS6, NDD1, ATF1, FEX1, CLN2, YPL245W, SRP72, RPL7B, YPL197C, SVS1, POC4, RPL5, TBF1, HHO1, TFB2, PEX25, NOG1, RPS9A, TIM50, SVL3, TRM44,
SWI1, SUT2, TIF5, SPE3, TKL1, YAR068W, BNA4, RPL32, PIN4, HEK2, NCL1, HTA2, HHF1, HHT1, YPK3, TRM7, TEC1, MRPL8, YBR219C

RNA-seq analysis - WT vs TF Deletion (indirect evidence; Hendler 2017, PMID 28505153). Strain 15Daub. Condition: Yeast strains were grown in rich medium at 30°C to an optical density at 600 nm (OD600) of 0.5. Genes negatively regulated (311):
SEO1, PHO3, VID24, LYS2, RTC2, AMN1, YBR184W, AAG1, ERT1, ALG7, ARO4, RIB5, GEX1, SPS22, ELO2, GIT1, YCR102C, COS7, HXT15, THI13, YDL241W, GYP7, GGC1, SNF3, YDL186W,
MRX19, UGA3, YDL114W, NUR1, MCH1, STP4, PRM7, BSC1, DIA3, MCD1, GAL3, MRH1, HEM13, YDR124W, ADR1, SPR28, YDR249C, YAP6, MTH1, SUR2, GIC2, HXT7, HXT6, HXT3, PHO92,
DIT2, DIT1, EMI2, HSP31, YEL073C, DSF1, HEM14, HOM3, PIC2, FCY2, ARG56, ALD5, DSE1, SNZ3, THI5, YFL040W, YFL019C, HXT10, DCV1, YFR012W-A, GSY1, PES4, HXK1, COS12, YGL262W,
YGL258W-A, VEL1, HXK2, IME4, AMS1, TOS8, MIG1, AGA2, SCW11, FMP48, SPR3, VHT1, YGR067C, PDC6, CLB1, TPO2, SOL4, MGA1, ENO1, GND2, SCW4, COS8, WSC4, ERG11, ARG4,
SMF2, YHR054C, RSC30, HXT4, YHS7, DSE2, SPC97, OYE2, SSP1, BAT1, SUC2, SIM1, RPI1, LYS12, CAB2, TIR3, FLO11, DAL1, DCG1, LYS1, IMA5, ACO2, CIS3, FAR1, RNR2,
RRN7, SAG1, OSM1, BUD4, CPA2, PGU1, YJR154W, AAD10, THI11, HXT16, SOR1, COS5, SRY1, JEN1, ASH1, STE3, YKL162C, RMA1, PGM1, HAP4, APE1, MSN4, MAE1, DAL80, BAS1,
GEX2, JLP1, RTT109, AFB1, STU2, OSW2, RAX2, YLR122C, USB1, PUT1, TOS4, CTS1, YLR297W, CDA1, ATG39, ILV5, CTF3, INA1, SST2, COS3, TSL1, TUB1, TRM12, PLB2, HXT2,
SPO20, ARG7, ADH3, YMR085W, ILV2, GAT2, FDO1, GCV2, ICY1, CLN1, GAS3, PRM15, SCW10, FKS3, GAS1, COS1, SNZ2, THI12, WSC2, ALP1, SPS19, YNL194C, YGP1, AAH1, YNL134C,
TEP1, ESBP6, LEU4, APP1, NIS1, FKH2, SUN4, HHT2, SAM50, NRM1, YNR064C, MAN2, AAD15, YOL163W, YOL162W, HPF1, ZPS1, PFK27, NDJ1, ARG1, TOS7, CMK2, PLB3, CIN5, ASE1,
MSA1, TGL5, ORT1, MPC54, SYC1, HIS3, SRL1, CPA1, SLY41, SFG1, TEA1, YOR338W, PYK2, CIR2, NDD1, NUD1, GDH1, YOR385W, YOR389W, SAM3, SAM4, SVS1, FRK1, SPC29, SSU1,
PDR12, SKS1, AIM45, HAL1, ICL2, REC8, SUT2, YPR015C, YPR064W, CLB2, KAR3, ASN1, TPO3, TDA6, GPH1, BDH1, LTE1, KIN3, YAR068W, ECM13, FUI1, SHE1, YRO2, NRG2, ECM33,
TEC1, SRS2, ARG3, PRY1, TDH1, SDH9, IRC18, SNX4, CSH1, LYS20, YER053C-A, ITS2-1, YER137C-A, YAR010C, TLC1, YGR027W-A, YGR109W-A, RUF5-2, YJR028W, DPI8, YJR026W, LYS21, YLR157C-A, YLR256W-A, YMR175W-A,
YOL164W-A, MIP6, YPR158C-C, YBL005W-A, YBR012W-A, YHR214C-C, YMR046C, YNCJ0015W, YDR524W-C, ICR1, RUF5-1

RNA-seq analysis - WT vs TF Deletion (indirect evidence; Hendler 2017, PMID 28505153). Strain 15Daub. Condition: Yeast growth media (yeast-peptone-dextrose [YPD], yeast-peptone-acetate, and synthetic complete) were of standard composition. Genes negatively regulated (575):
SEO1, PHO3, PHO5, FES1, LYS2, IRA1, YBR144C, RTC2, YSW1, AMN1, YPC1, BEM1, MCM7, COS111, PYC2, TDP1, YBR225W, ARO4, SPO23, RIB5, YBR284W, YBR287W, CTP1, PHO89, GEX1,
KAR4, SPS22, GID7, ATG22, HIS4, FUS1, KCC4, LEU2, PMP1, TAF2, THR4, FIG2, KIN82, OCA4, GIT1, YCR102C, HXT15, THI13, GYP7, HO, PRR2, YDL199C, GGC1, GLT1, UGA3,
RGT2, CYK3, YDL114W, QRI7, QRI1, UBX3, NUR1, PUS9, RPN4, YDL009C, GAL3, SNQ2, MRH1, ARO3, YDR042C, NRG1, RAD55, AFR1, TMN2, YDR124W, ECM18, ARO1, CTH1, HOM2, NVJ3,
SCC2, HST4, REF2, RKM2, AHA1, SPR28, YDR249C, HSP78, AKR1, CCC2, MTH1, GCN2, YSP2, YDR341C, ATP22, TRP4, RGA2, CIN10, DIT1, STE14, HKR1, TOM1, MFA1, PLM2, SAM2,
SPS2, HLR1, YDR541C, YRF1-1, YEL077C, YEL075C, YEL073C, DSF1, YEL067C, SIT1, YEF1, CYC7, MCM3, YEL025C, FMP52, NTF2, ZRG8, MXR1, ERG28, HOM3, PIC2, ARG56, ALD5, SER3, TRP2,
MET6, SHC1, EMP65, SPI1, BEM2, TMT1, TOG1, PUG1, YER189W, YRF1-2, YFL068W, YFL067W, YFL066C, YFL065C, YFL064C, DDI3, THI5, ZNF1, YFL051C, ALR2, RPL22B, CAF16, GYP8, STE2, YFL019C,
HXT10, SAD1, DCV1, YFR012W-A, GSY1, ROG3, PES4, MET10, COS12, YGL262W, YGL258W-A, VEL1, SDT1, MIG2, ARO8, MCM6, GCN1, STR3, ATG1, RAD54, AIM14, AMS1, GPI10, HUL5, MET13,
YGL118C, CDC20, PKP2, OLE1, PRM8, YGL034C, AGA2, TRP5, MPO1, LEU1, MTL1, FMP48, VHT1, GID10, YGR067C, ROM1, CTT1, DBF2, YGR130C, BTN2, SKN1, ECL1, CHO2, ATF2, RTA1,
RIE1, MAL13, COS6, YRF1-3, YHL050C, YHL049C, COS8, YHL041W, ARN1, VMR1, YHL026C, SPO11, GPA1, ARG4, MYO1, YHI9, YHR054C, RSC30, PCL5, IRE1, TRA1, MTC6, SPO12, OYE2, SSP1,
BAT1, YHR218W, YHR219W, YIL177C, YIL163C, SUC2, SSL2, POG1, HIS5, COX5B, YIL055C, DFG10, PRM2, VID28, IST3, MET28, FLO11, DAL1, LYS1, YJL225C, HXT8, ACO2, ELO1, CDC6, CPS1,
ASG7, YJL163C, PIR5, HSP150, FAR1, SSY5, FBP26, INO1, NCA3, TPH3, SAG1, MET3, ILV3, BNA1, ANB1, OSM1, MNN14, SFC1, CPA2, STE24, STR2, PGU1, YJR154W, THI11, HXT16,
TRP3, STE6, ADD66, HYM1, ASH1, STE3, YKL162C, RCI50, OAC1, MET14, YKR005C, ALY1, DAL80, UTH1, GPT2, YKR075C, MSA2, GEX2, YLL067C, YLL066C, MMP1, JLP1, YBT1, TPO1, HSP104,
SSA2, BPT1, AAT2, SMF3, AFB1, OSW2, MNL2, RAX2, REA1, YLR122C, PUT1, MMR1, ATG38, VPS34, IRC20, RCK2, PIG1, MCM5, CTS1, YLR297W, MET17, CDC25, ATG39, TMA10, GAS2,
LUG1, ATG33, CNA1, SST2, FMP27, YLR460C, YLR462W, YLR464W, YRF1-4, YRF1-5, YML133C, COS3, YML119W, COQ5, TUB1, HMG1, NTE1, SML1, PRM6, YMR007W, PLB1, ERG5, PEX9, EIS1, HOF1,
STB2, FET3, ARG7, RCO1, YMR085W, YPK2, ILV2, YMR122C, REC114, NDE1, FPY1, CIK1, GAS3, RPS10B, FUS2, RKR1, MLO1, YMR253C, YMR254C, GFD1, CAT8, YRF1-6, COS1, DDI2, THI12,
CLA4, PRM1, ALP1, NRD1, CHS1, RHO5, YGP1, TEP1, LEU4, YNL092W, APJ1, MLF3, BOP3, NCE103, SIS1, ACC1, AGA1, LYS9, BIO5, BIO3, YNR064C, YNR066C, BSC5, AIF1, COS10,
AAD15, YOL163W, YOL162W, ENB1, HPF1, ZPS1, ARG8, RTC1, BSC6, PFK27, HRP1, MCH4, RRI2, PTH4, SKM1, WSC3, NDJ1, SPO21, IRA2, NBA1, MET22, ARG1, LAG2, CMK2, AUS1,
IRC23, TMC1, ASE1, MSA1, CRC1, PIN2, YOR105W, LEU9, IAH1, RGA1, ORT1, BAG7, MPC54, HIS3, SPR2, RCN2, ODC2, HER1, MCP1, SSP2, TPO4, COT1, FAA1, TEA1, YOR343C,
GDS1, YOR365C, SCP1, GDH1, FRE3, YOR385W, YRF1-7, YPL278C, SAM4, ATG41, HSP82, POS5, PRM4, FRK1, BTS1, PDR12, SMA1, CIT3, ICL2, REC8, HAA1, MCM4, ATH1, YPR027C, YMC1,
RGC1, CLB2, AXL1, ASN1, SUE1, TPO3, TDA6, CUR1, GPH1, GDB1, YPR202W, YPR203W, SNR86, CLN3, FUN26, YBL113C, YBL112C, YBL111C, SRO77, RTG3, ECM13, MCM2, UTP20, FUR4, YBR032W,
PDX3, CHS2, FIG1, GIP1, YRO2, CNM1, NRG2, TIP1, ALG14, TEC1, SIP4, ARG3, ALY2, ARG2, SDH9, IRC18, YPR204W, YAR009C, YBL005W-B, YDR098C-B, YDR170W-A, YDR316W-B, YDR365W-B, YER160C, YEL076C,
YEL076C-A, YER053C-A, YER138C, YGR161C-D, YGR027W-B, YGR038C-B, TLC1, YGR109W-B, YGR109W-A, RUF5-2, YIL082W-A, YJR027W, YJR028W, YJR026W, YLR157C-B, LYS21, YLR035C-A, YLR227W-B, YLR264C-A, YML045W, YML039W, YMR045C, GIP2, YNL284C-B, YOL103W-B,
MIP6, YOR142W-B, YOR293C-A, YRF1-8, YPL257W-B, YPR158C-D, YPR137C-B, AAP1, SNR44, SNR47, YBR012W-B, YDR210C-D, YDR261C-D, YHR214C-B, YJR029W, YMR050C, YNL054W-B, YOR192C-B, YPR158W-B, RUF21, MIN7, YER190C-B, RUF5-1, YHR054C-B, YHR052C-B

RNA-seq analysis - WT vs TF Deletion (indirect evidence; Hendler 2017, PMID 28505153). Strain 15Daub. Condition: Cells were grown in 7 ml of SC over-night at 30°C. Cells were synchronized by alpha factor arrest and release and immediately collected. Transcription factor gene deletion. Genes negatively regulated (311):
SEO1, PHO3, VID24, LYS2, RTC2, AMN1, YBR184W, AAG1, ERT1, ALG7, ARO4, RIB5, GEX1, SPS22, ELO2, GIT1, YCR102C, COS7, HXT15, THI13, YDL241W, GYP7, GGC1, SNF3, YDL186W,
MRX19, UGA3, YDL114W, NUR1, MCH1, STP4, PRM7, BSC1, DIA3, MCD1, GAL3, MRH1, HEM13, YDR124W, ADR1, SPR28, YDR249C, YAP6, MTH1, SUR2, GIC2, HXT7, HXT6, HXT3, PHO92,
DIT2, DIT1, EMI2, HSP31, YEL073C, DSF1, HEM14, HOM3, PIC2, FCY2, ARG56, ALD5, DSE1, SNZ3, THI5, YFL040W, YFL019C, HXT10, DCV1, YFR012W-A, GSY1, PES4, HXK1, COS12, YGL262W,
YGL258W-A, VEL1, HXK2, IME4, AMS1, TOS8, MIG1, AGA2, SCW11, FMP48, SPR3, VHT1, YGR067C, PDC6, CLB1, TPO2, SOL4, MGA1, ENO1, GND2, SCW4, COS8, WSC4, ERG11, ARG4,
SMF2, YHR054C, RSC30, HXT4, YHS7, DSE2, SPC97, OYE2, SSP1, BAT1, SUC2, SIM1, RPI1, LYS12, CAB2, TIR3, FLO11, DAL1, DCG1, LYS1, IMA5, ACO2, CIS3, FAR1, RNR2,
RRN7, SAG1, OSM1, BUD4, CPA2, PGU1, YJR154W, AAD10, THI11, HXT16, SOR1, COS5, SRY1, JEN1, ASH1, STE3, YKL162C, RMA1, PGM1, HAP4, APE1, MSN4, MAE1, DAL80, BAS1,
GEX2, JLP1, RTT109, AFB1, STU2, OSW2, RAX2, YLR122C, USB1, PUT1, TOS4, CTS1, YLR297W, CDA1, ATG39, ILV5, CTF3, INA1, SST2, COS3, TSL1, TUB1, TRM12, PLB2, HXT2,
SPO20, ARG7, ADH3, YMR085W, ILV2, GAT2, FDO1, GCV2, ICY1, CLN1, GAS3, PRM15, SCW10, FKS3, GAS1, COS1, SNZ2, THI12, WSC2, ALP1, SPS19, YNL194C, YGP1, AAH1, YNL134C,
TEP1, ESBP6, LEU4, APP1, NIS1, FKH2, SUN4, HHT2, SAM50, NRM1, YNR064C, MAN2, AAD15, YOL163W, YOL162W, HPF1, ZPS1, PFK27, NDJ1, ARG1, TOS7, CMK2, PLB3, CIN5, ASE1,
MSA1, TGL5, ORT1, MPC54, SYC1, HIS3, SRL1, CPA1, SLY41, SFG1, TEA1, YOR338W, PYK2, CIR2, NDD1, NUD1, GDH1, YOR385W, YOR389W, SAM3, SAM4, SVS1, FRK1, SPC29, SSU1,
PDR12, SKS1, AIM45, HAL1, ICL2, REC8, SUT2, YPR015C, YPR064W, CLB2, KAR3, ASN1, TPO3, TDA6, GPH1, BDH1, LTE1, KIN3, YAR068W, ECM13, FUI1, SHE1, YRO2, NRG2, ECM33,
TEC1, SRS2, ARG3, PRY1, TDH1, SDH9, IRC18, SNX4, CSH1, LYS20, YER053C-A, ITS2-1, YER137C-A, YAR010C, TLC1, YGR027W-A, YGR109W-A, RUF5-2, YJR028W, DPI8, YJR026W, LYS21, YLR157C-A, YLR256W-A, YMR175W-A,
YOL164W-A, MIP6, YPR158C-C, YBL005W-A, YBR012W-A, YHR214C-C, YMR046C, YNCJ0015W, YDR524W-C, ICR1, RUF5-1

RNA-seq analysis - WT vs TF Deletion (indirect evidence; Hendler 2017, PMID 28505153). Strain 15Daub. Condition: Cells were grown in 7 ml of SC over-night at 30°C. Cells were synchronized by alpha factor arrest and release and after 30 minutes they were collected. Transcription factor gene deletion. Genes negatively regulated (575):
SEO1, PHO3, PHO5, FES1, LYS2, IRA1, YBR144C, RTC2, YSW1, AMN1, YPC1, BEM1, MCM7, COS111, PYC2, TDP1, YBR225W, ARO4, SPO23, RIB5, YBR284W, YBR287W, CTP1, PHO89, GEX1,
KAR4, SPS22, GID7, ATG22, HIS4, FUS1, KCC4, LEU2, PMP1, TAF2, THR4, FIG2, KIN82, OCA4, GIT1, YCR102C, HXT15, THI13, GYP7, HO, PRR2, YDL199C, GGC1, GLT1, UGA3,
RGT2, CYK3, YDL114W, QRI7, QRI1, UBX3, NUR1, PUS9, RPN4, YDL009C, GAL3, SNQ2, MRH1, ARO3, YDR042C, NRG1, RAD55, AFR1, TMN2, YDR124W, ECM18, ARO1, CTH1, HOM2, NVJ3,
SCC2, HST4, REF2, RKM2, AHA1, SPR28, YDR249C, HSP78, AKR1, CCC2, MTH1, GCN2, YSP2, YDR341C, ATP22, TRP4, RGA2, CIN10, DIT1, STE14, HKR1, TOM1, MFA1, PLM2, SAM2,
SPS2, HLR1, YDR541C, YRF1-1, YEL077C, YEL075C, YEL073C, DSF1, YEL067C, SIT1, YEF1, CYC7, MCM3, YEL025C, FMP52, NTF2, ZRG8, MXR1, ERG28, HOM3, PIC2, ARG56, ALD5, SER3, TRP2,
MET6, SHC1, EMP65, SPI1, BEM2, TMT1, TOG1, PUG1, YER189W, YRF1-2, YFL068W, YFL067W, YFL066C, YFL065C, YFL064C, DDI3, THI5, ZNF1, YFL051C, ALR2, RPL22B, CAF16, GYP8, STE2, YFL019C,
HXT10, SAD1, DCV1, YFR012W-A, GSY1, ROG3, PES4, MET10, COS12, YGL262W, YGL258W-A, VEL1, SDT1, MIG2, ARO8, MCM6, GCN1, STR3, ATG1, RAD54, AIM14, AMS1, GPI10, HUL5, MET13,
YGL118C, CDC20, PKP2, OLE1, PRM8, YGL034C, AGA2, TRP5, MPO1, LEU1, MTL1, FMP48, VHT1, GID10, YGR067C, ROM1, CTT1, DBF2, YGR130C, BTN2, SKN1, ECL1, CHO2, ATF2, RTA1,
RIE1, MAL13, COS6, YRF1-3, YHL050C, YHL049C, COS8, YHL041W, ARN1, VMR1, YHL026C, SPO11, GPA1, ARG4, MYO1, YHI9, YHR054C, RSC30, PCL5, IRE1, TRA1, MTC6, SPO12, OYE2, SSP1,
BAT1, YHR218W, YHR219W, YIL177C, YIL163C, SUC2, SSL2, POG1, HIS5, COX5B, YIL055C, DFG10, PRM2, VID28, IST3, MET28, FLO11, DAL1, LYS1, YJL225C, HXT8, ACO2, ELO1, CDC6, CPS1,
ASG7, YJL163C, PIR5, HSP150, FAR1, SSY5, FBP26, INO1, NCA3, TPH3, SAG1, MET3, ILV3, BNA1, ANB1, OSM1, MNN14, SFC1, CPA2, STE24, STR2, PGU1, YJR154W, THI11, HXT16,
TRP3, STE6, ADD66, HYM1, ASH1, STE3, YKL162C, RCI50, OAC1, MET14, YKR005C, ALY1, DAL80, UTH1, GPT2, YKR075C, MSA2, GEX2, YLL067C, YLL066C, MMP1, JLP1, YBT1, TPO1, HSP104,
SSA2, BPT1, AAT2, SMF3, AFB1, OSW2, MNL2, RAX2, REA1, YLR122C, PUT1, MMR1, ATG38, VPS34, IRC20, RCK2, PIG1, MCM5, CTS1, YLR297W, MET17, CDC25, ATG39, TMA10, GAS2,
LUG1, ATG33, CNA1, SST2, FMP27, YLR460C, YLR462W, YLR464W, YRF1-4, YRF1-5, YML133C, COS3, YML119W, COQ5, TUB1, HMG1, NTE1, SML1, PRM6, YMR007W, PLB1, ERG5, PEX9, EIS1, HOF1,
STB2, FET3, ARG7, RCO1, YMR085W, YPK2, ILV2, YMR122C, REC114, NDE1, FPY1, CIK1, GAS3, RPS10B, FUS2, RKR1, MLO1, YMR253C, YMR254C, GFD1, CAT8, YRF1-6, COS1, DDI2, THI12,
CLA4, PRM1, ALP1, NRD1, CHS1, RHO5, YGP1, TEP1, LEU4, YNL092W, APJ1, MLF3, BOP3, NCE103, SIS1, ACC1, AGA1, LYS9, BIO5, BIO3, YNR064C, YNR066C, BSC5, AIF1, COS10,
AAD15, YOL163W, YOL162W, ENB1, HPF1, ZPS1, ARG8, RTC1, BSC6, PFK27, HRP1, MCH4, RRI2, PTH4, SKM1, WSC3, NDJ1, SPO21, IRA2, NBA1, MET22, ARG1, LAG2, CMK2, AUS1,
IRC23, TMC1, ASE1, MSA1, CRC1, PIN2, YOR105W, LEU9, IAH1, RGA1, ORT1, BAG7, MPC54, HIS3, SPR2, RCN2, ODC2, HER1, MCP1, SSP2, TPO4, COT1, FAA1, TEA1, YOR343C,
GDS1, YOR365C, SCP1, GDH1, FRE3, YOR385W, YRF1-7, YPL278C, SAM4, ATG41, HSP82, POS5, PRM4, FRK1, BTS1, PDR12, SMA1, CIT3, ICL2, REC8, HAA1, MCM4, ATH1, YPR027C, YMC1,
RGC1, CLB2, AXL1, ASN1, SUE1, TPO3, TDA6, CUR1, GPH1, GDB1, YPR202W, YPR203W, SNR86, CLN3, FUN26, YBL113C, YBL112C, YBL111C, SRO77, RTG3, ECM13, MCM2, UTP20, FUR4, YBR032W,
PDX3, CHS2, FIG1, GIP1, YRO2, CNM1, NRG2, TIP1, ALG14, TEC1, SIP4, ARG3, ALY2, ARG2, SDH9, IRC18, YPR204W, YAR009C, YBL005W-B, YDR098C-B, YDR170W-A, YDR316W-B, YDR365W-B, YER160C, YEL076C,
YEL076C-A, YER053C-A, YER138C, YGR161C-D, YGR027W-B, YGR038C-B, TLC1, YGR109W-B, YGR109W-A, RUF5-2, YIL082W-A, YJR027W, YJR028W, YJR026W, YLR157C-B, LYS21, YLR035C-A, YLR227W-B, YLR264C-A, YML045W, YML039W, YMR045C, GIP2, YNL284C-B, YOL103W-B,
MIP6, YOR142W-B, YOR293C-A, YRF1-8, YPL257W-B, YPR158C-D, YPR137C-B, AAP1, SNR44, SNR47, YBR012W-B, YDR210C-D, YDR261C-D, YHR214C-B, YJR029W, YMR050C, YNL054W-B, YOR192C-B, YPR158W-B, RUF21, MIN7, YER190C-B, RUF5-1, YHR054C-B, YHR052C-B

RNA-seq analysis - WT vs TF Deletion (indirect evidence; Hendler 2017, PMID 28505153). Strain 15Daub. Condition: Yeast growth media (yeast-peptone-dextrose [YPD], yeast-peptone-acetate, and synthetic complete) were of standard composition. Genes positively regulated (407):
CYC8, BMT2, YBR184W, DAD3, ENP1, DUT1, TAE1, REI1, MRPL37, SNF5, CHA1, VAC17, MIC10, GFD2, LSB5, CIT2, SNT1, RRP43, RRT12, IMG1, BUD23, RSC6, HCM1, SOL2, ERS1,
TUP1, CSM1, YDL211C, MRPL11, RBS1, INH1, ENT1, CLB3, LUC7, PSA1, SLC1, NOP1, YDL012C, APC11, MCD1, DAS2, PDS1, FIN1, HMO1, CCT6, SPC19, UME6, YDR222W, HTB1, HTA1,
FMN1, MNN10, CIA1, MSW1, YDR274C, PHM6, SUR2, GPI11, CPR5, TIM11, SKP1, MRP1, RVS167, ADE8, NPL3, DOT1, YHP1, SMT3, CIN8, PCM1, RML2, ANP1, TIM9, EAF5, GTT3,
YEA6, MNN1, NOP16, TIR1, SPC25, GPA2, FIR1, FCY2, GPP2, RNR1, MRX1, UTP7, SSA4, SWI4, SLX8, NSA2, LCP5, YER152C, PET122, CHD1, CAK1, BUD27, MIC19, QCR6, PHO4,
CDC26, RSC8, CNN1, HXK2, MTO1, YGL235W, ADE57, KIP3, NCS6, YGL204C, NUP49, YGK1, SRM1, MNP1, PYC1, OCH1, MSB2, CLB6, NAT2, NSR1, CRH1, YCH1, SER2, TRX2, TOS2,
PET54, OPI1, OTU2, MRP4, OSH7, RRM3, FSH1, CPR2, MED6, FYV4, TRM5, IPI1, RTC3, GAR1, HXT1, COX23, FUR1, YCK1, CRP1, MTG2, DBP8, ENO2, YHR214W, PAU14, FKH1,
RHO3, RSM25, MAM33, YRB2, SNP1, GPP1, DSN1, DAL81, DAL3, MGA2, YJL213W, NUC1, MNN5, GON7, MNN11, SWI3, CIS3, TIM17, LCB3, GCD14, ASF1, MDV1, MPP10, MRX12, REC107,
MDE1, CYC1, CBF1, MOG1, CDC11, NNF1, EFM3, BAT2, DAN1, LOT5, ELF1, DBR1, MRPL31, ABF1, CWP2, CWP1, CAB3, MDH1, DHR2, ELM1, SPC42, IXR1, URA6, PRY2, DID2,
SPC34, SHB17, UTP30, MTD1, DAD2, MRPL20, VBA5, YLL053C, AQY2, YEH1, COX17, ORC3, SED5, NFG1, SHM2, MEF1, BUD20, FMP25, XDJ1, GIS3, IOC2, ICT1, LCL2, AHP1, YPS3,
VTA1, PWP1, CLB4, COA4, BNA5, THI7, MEC3, GUF1, EXG1, YLR326W, CIS1, DIC1, DUS3, SFP1, DUS4, SPP382, IMD3, DIF1, CAR2, PDP3, RSC9, TAF8, TAF13, AIM33, RRN11,
YOX1, MRPL39, AIM34, PLB2, SOK2, MCM1, IOC4, MOT3, SHH3, ADE17, NCW1, RRB1, AIM36, INP2, RGM1, ADD37, HSC82, ICY1, CLN1, RRN9, MRPL33, DYN3, ADE4, SCW10, GAS1,
RPD3, ATP11, TOS6, TRF5, PCL1, CAF120, MRPL17, PDR16, PPN2, WHI3, KAR1, SPC98, DBP2, AQR1, ARP5, HHT2, HHF2, FAP1, CIT1, NRM1, ATP23, MRPL50, ABZ1, MRPS12, MRX15,
MSO1, NOG2, SMF1, ZEO1, INP54, PSH1, IFM1, TOS7, PLB3, CSI2, PET127, SGO1, TGL5, WHI5, RAS1, ADE2, MRPL23, MSB1, IES4, RPB8, KIN4, DFR1, ABP140, ENV9, SRL1,
YTM1, RRS1, MCH5, YOR338W, PRE10, NUD1, FIT3, KAR9, ACM1, DIP5, CLN2, BBP1, YAH1, NSL1, FLC1, BMS1, COX10, SVS1, YPL162C, POC4, RDS2, COX11, TBF1, HOS3, CAR1,
MGR2, RLM1, MOT1, UBP16, HTC1, RGL1, ALD6, SUR1, LGE1, MET31, SVL3, SUV3, PDH1, SUT2, ARP7, GLN1, NHP6A, YPR053C, MRPL51, FHL1, CLB5, CTR1, TOM5, RRP9, GCV3,
PRP45, MAK16, ADE1, YAR066W, YAR068W, MAP2, YBL081W, KIP1, SAS3, COR1, MRPL16, HEK2, SHE1, HAP3, SCT1, HTA2, HHF1, HHT1, HMT1, ATP3, REB1, TAT1, YBR071W, MRPL8, LOG1,
ECM19, LSO1, SNR7-L, SNR7-S, SUF8, RDT1, CMI8

RNA-seq analysis - WT vs TF Deletion (indirect evidence; Hendler 2017, PMID 28505153). Strain 15Daub. Condition: Cells were grown in 7 ml of SC over-night at 30°C. Cells were synchronized by alpha factor arrest and release and after 30 minutes they were collected. Transcription factor gene deletion. Genes positively regulated (407):
CYC8, BMT2, YBR184W, DAD3, ENP1, DUT1, TAE1, REI1, MRPL37, SNF5, CHA1, VAC17, MIC10, GFD2, LSB5, CIT2, SNT1, RRP43, RRT12, IMG1, BUD23, RSC6, HCM1, SOL2, ERS1,
TUP1, CSM1, YDL211C, MRPL11, RBS1, INH1, ENT1, CLB3, LUC7, PSA1, SLC1, NOP1, YDL012C, APC11, MCD1, DAS2, PDS1, FIN1, HMO1, CCT6, SPC19, UME6, YDR222W, HTB1, HTA1,
FMN1, MNN10, CIA1, MSW1, YDR274C, PHM6, SUR2, GPI11, CPR5, TIM11, SKP1, MRP1, RVS167, ADE8, NPL3, DOT1, YHP1, SMT3, CIN8, PCM1, RML2, ANP1, TIM9, EAF5, GTT3,
YEA6, MNN1, NOP16, TIR1, SPC25, GPA2, FIR1, FCY2, GPP2, RNR1, MRX1, UTP7, SSA4, SWI4, SLX8, NSA2, LCP5, YER152C, PET122, CHD1, CAK1, BUD27, MIC19, QCR6, PHO4,
CDC26, RSC8, CNN1, HXK2, MTO1, YGL235W, ADE57, KIP3, NCS6, YGL204C, NUP49, YGK1, SRM1, MNP1, PYC1, OCH1, MSB2, CLB6, NAT2, NSR1, CRH1, YCH1, SER2, TRX2, TOS2,
PET54, OPI1, OTU2, MRP4, OSH7, RRM3, FSH1, CPR2, MED6, FYV4, TRM5, IPI1, RTC3, GAR1, HXT1, COX23, FUR1, YCK1, CRP1, MTG2, DBP8, ENO2, YHR214W, PAU14, FKH1,
RHO3, RSM25, MAM33, YRB2, SNP1, GPP1, DSN1, DAL81, DAL3, MGA2, YJL213W, NUC1, MNN5, GON7, MNN11, SWI3, CIS3, TIM17, LCB3, GCD14, ASF1, MDV1, MPP10, MRX12, REC107,
MDE1, CYC1, CBF1, MOG1, CDC11, NNF1, EFM3, BAT2, DAN1, LOT5, ELF1, DBR1, MRPL31, ABF1, CWP2, CWP1, CAB3, MDH1, DHR2, ELM1, SPC42, IXR1, URA6, PRY2, DID2,
SPC34, SHB17, UTP30, MTD1, DAD2, MRPL20, VBA5, YLL053C, AQY2, YEH1, COX17, ORC3, SED5, NFG1, SHM2, MEF1, BUD20, FMP25, XDJ1, GIS3, IOC2, ICT1, LCL2, AHP1, YPS3,
VTA1, PWP1, CLB4, COA4, BNA5, THI7, MEC3, GUF1, EXG1, YLR326W, CIS1, DIC1, DUS3, SFP1, DUS4, SPP382, IMD3, DIF1, CAR2, PDP3, RSC9, TAF8, TAF13, AIM33, RRN11,
YOX1, MRPL39, AIM34, PLB2, SOK2, MCM1, IOC4, MOT3, SHH3, ADE17, NCW1, RRB1, AIM36, INP2, RGM1, ADD37, HSC82, ICY1, CLN1, RRN9, MRPL33, DYN3, ADE4, SCW10, GAS1,
RPD3, ATP11, TOS6, TRF5, PCL1, CAF120, MRPL17, PDR16, PPN2, WHI3, KAR1, SPC98, DBP2, AQR1, ARP5, HHT2, HHF2, FAP1, CIT1, NRM1, ATP23, MRPL50, ABZ1, MRPS12, MRX15,
MSO1, NOG2, SMF1, ZEO1, INP54, PSH1, IFM1, TOS7, PLB3, CSI2, PET127, SGO1, TGL5, WHI5, RAS1, ADE2, MRPL23, MSB1, IES4, RPB8, KIN4, DFR1, ABP140, ENV9, SRL1,
YTM1, RRS1, MCH5, YOR338W, PRE10, NUD1, FIT3, KAR9, ACM1, DIP5, CLN2, BBP1, YAH1, NSL1, FLC1, BMS1, COX10, SVS1, YPL162C, POC4, RDS2, COX11, TBF1, HOS3, CAR1,
MGR2, RLM1, MOT1, UBP16, HTC1, RGL1, ALD6, SUR1, LGE1, MET31, SVL3, SUV3, PDH1, SUT2, ARP7, GLN1, NHP6A, YPR053C, MRPL51, FHL1, CLB5, CTR1, TOM5, RRP9, GCV3,
PRP45, MAK16, ADE1, YAR066W, YAR068W, MAP2, YBL081W, KIP1, SAS3, COR1, MRPL16, HEK2, SHE1, HAP3, SCT1, HTA2, HHF1, HHT1, HMT1, ATP3, REB1, TAT1, YBR071W, MRPL8, LOG1,
ECM19, LSO1, SNR7-L, SNR7-S, SUF8, RDT1, CMI8

RNA-seq analysis - WT vs TF Deletion (indirect evidence; Hendler 2017, PMID 28505153). Strain 15Daub. Condition: Yeast strains were grown in rich medium at 30°C to an optical density at 600 nm (OD600) of 0.5. Genes positively regulated (121):
TYR1, TAF5, CHA1, SGF29, GCS1, MSH5, DUN1, UBX3, RPN4, NOP1, HSP42, HMO1, PEX10, YDR274C, ZIP1, RVS167, CAD1, ISC1, GPP2, SER3, RAD51, SWI4, YER152C, RET2, NUP49,
ARI1, YGK1, OLE1, PRM8, YGL039W, MSP1, PPT1, BTN2, YGR210C, YGR237C, MTM1, OSH7, STP2, DIA4, SAM35, RTC3, YHR140W, AIM46, AXL2, FLX1, AIR1, SEC28, MMF1, EMA17, AIM21,
DAL81, MGA2, PBS2, ASF1, BAT2, RPT1, PMU1, SBA1, SLD2, CWP1, CAP1, OSH6, MRS4, YSR3, YLL053C, AQY2, SSK1, SPT8, ICT1, ERG27, HMX1, ENT2, DUS4, CAR2, ERO1,
ZDS2, PIF1, CMP2, IOC4, NPL6, ADD37, HSC82, TRI1, NGL2, PPN2, APJ1, PET8, FRE4, CSS3, GRE2, IZH4, MHF1, OPI10, SIL1, CSI2, IZH2, ROD1, IAH1, ISN1, DSC3,
ISU2, CLP1, FIT3, CLN2, CET1, CAR1, YPL088W, ULA1, ANT1, CTF4, DPM1, PRM9, SCS22, CMC2, SCT1, ZTA1, SNR52, YNCI0005W, YNCG0017W, SRG1, RDT1

RNA-seq analysis - WT vs TF Deletion (indirect evidence; Hendler 2017, PMID 28505153). Strain 15Daub. Condition: Cells were grown in 7 ml of SC over-night at 30°C. Cells were synchronized by alpha factor arrest and release and immediately collected. Transcription factor gene deletion. Genes positively regulated (121):
TYR1, TAF5, CHA1, SGF29, GCS1, MSH5, DUN1, UBX3, RPN4, NOP1, HSP42, HMO1, PEX10, YDR274C, ZIP1, RVS167, CAD1, ISC1, GPP2, SER3, RAD51, SWI4, YER152C, RET2, NUP49,
ARI1, YGK1, OLE1, PRM8, YGL039W, MSP1, PPT1, BTN2, YGR210C, YGR237C, MTM1, OSH7, STP2, DIA4, SAM35, RTC3, YHR140W, AIM46, AXL2, FLX1, AIR1, SEC28, MMF1, EMA17, AIM21,
DAL81, MGA2, PBS2, ASF1, BAT2, RPT1, PMU1, SBA1, SLD2, CWP1, CAP1, OSH6, MRS4, YSR3, YLL053C, AQY2, SSK1, SPT8, ICT1, ERG27, HMX1, ENT2, DUS4, CAR2, ERO1,
ZDS2, PIF1, CMP2, IOC4, NPL6, ADD37, HSC82, TRI1, NGL2, PPN2, APJ1, PET8, FRE4, CSS3, GRE2, IZH4, MHF1, OPI10, SIL1, CSI2, IZH2, ROD1, IAH1, ISN1, DSC3,
ISU2, CLP1, FIT3, CLN2, CET1, CAR1, YPL088W, ULA1, ANT1, CTF4, DPM1, PRM9, SCS22, CMC2, SCT1, ZTA1, SNR52, YNCI0005W, YNCG0017W, SRG1, RDT1

Systematic name: YER111C
Product: SBF complex DNA-binding subunit SWI4
